2-(2-amino-3-methoxyphenyl)-4H-1-benzopyran-4-one
Cavia porcellus, Comparative Toxicogenomics Database, MeSH C093973

Interactions in context:
- 2-(2-amino-3-methoxyphenyl)-4H-1-benzopyran-4-one inhibits the reaction [sphingosine phosphorylcholine results in increased phosphorylation of MAPK1 protein] (PMID 16899767)
- 2-(2-amino-3-methoxyphenyl)-4H-1-benzopyran-4-one inhibits the reaction [sphingosine phosphorylcholine results in increased phosphorylation of MAPK3 protein] (PMID 16899767)
